Curated chemical-gene interactions, Comparative Toxicogenomics Database (part 2 of 3)
Organism: Homo sapiens

- MAD2L1 protein affects the susceptibility to the compound (PMID 18691855)
- the compound results in increased phosphorylation of and results in increased activity of MAPK1 protein (PMID 17317842)
- the compound results in increased phosphorylation of and results in increased activity of MAPK3 protein (PMID 17317842)
- MCAM protein results in decreased susceptibility to the compound (PMID 22952755)
- U 0126 inhibits the reaction [the compound results in increased expression of MCL1 protein] (PMID 17317842)
- [Zoledronic Acid co-treated with the compound] results in decreased expression of MCM2 protein (PMID 17562444)
- Decitabine inhibits the reaction [[the compound results in decreased susceptibility to the compound] which results in increased expression of METTL14 mRNA] (PMID 38546343)
- [the compound results in decreased susceptibility to the compound] which results in increased expression of METTL14 mRNA (PMID 38546343)
- [the compound results in decreased susceptibility to the compound] which results in increased expression of METTL14 protein (PMID 38546343)
- [the compound results in decreased susceptibility to the compound] which results in increased methylation of METTL14 promoter (PMID 38546343)
- METTL14 protein promotes the reaction [the compound results in decreased susceptibility to the compound] (PMID 38546343)
- MIR129 promotes the reaction [METTL14 protein results in increased susceptibility to the compound] (PMID 38546343)
- [the compound co-treated with fatostatin] results in decreased expression of MKI67 protein (PMID 26512780)
- the compound promotes the reaction [[TP53 protein mutant form results in increased susceptibility to fatostatin] which results in decreased expression of MKI67 protein] (PMID 26512780)
- [[Aptamers, Nucleotide binds to Chitin] which binds to MUC1 protein] promotes the reaction [[the compound binds to Chitin] which results in decreased expression of MMP9 mRNA] (PMID 30041514)
- [the compound binds to Chitin] which results in decreased expression of MMP9 mRNA (PMID 30041514)
- [O-(Chloroacetylcarbamoyl)fumagillol co-treated with the compound] results in decreased expression of MMP9 protein (PMID 12576464)
- [[Aptamers, Nucleotide binds to Chitin] which binds to MUC1 protein] promotes the reaction [[the compound binds to Chitin] which results in decreased expression of VEGFA mRNA] (PMID 30041514)
- [[Aptamers, Nucleotide binds to Chitin] which binds to MUC1 protein] which results in increased uptake of the compound (PMID 30041514)
- the compound results in increased localization of and results in increased activity of NCF1 protein (PMID 25634538)
- the compound results in increased localization of and results in increased activity of NCF2 protein (PMID 25634538)
- NPM1 protein results in decreased susceptibility to the compound (PMID 24736981)
- the compound inhibits the reaction [pregna-4,17-diene-3,16-dione results in decreased activity of NR1H4 protein] (PMID 25257666)
- the compound binds to and results in increased activity of NR1I2 protein (PMID 18839173)
- 2-(4-nitrophenyl)-4-(4-fluorophenyl)-5-(4-pyridinyl)-1H-imidazole inhibits the reaction [the compound results in increased cleavage of PARP1 protein] (PMID 14724571)
- benzoylcarbonyl-valyl-aspartyl-valyl-alanyl-aspartyl-fluoromethyl ketone inhibits the reaction [the compound results in increased cleavage of PARP1 protein] (PMID 17308071)
- Celecoxib promotes the reaction [the compound results in increased cleavage of and results in increased expression of PARP1 protein] (PMID 15688368)
- Curcumin inhibits the reaction [the compound results in increased cleavage of PARP1 protein] (PMID 14724571)
- [the compound co-treated with fatostatin] results in increased cleavage of PARP1 protein (PMID 26512780)
- the compound promotes the reaction [apigenin-6,8-di-C-glycopyranoside results in increased cleavage of PARP1 protein] (PMID 21803027)
- the compound promotes the reaction [Celecoxib results in increased cleavage of and results in increased expression of PARP1 protein] (PMID 15688368)
- the compound promotes the reaction [TNFSF10 results in increased cleavage of PARP1 protein] (PMID 18404675)
- the compound promotes the reaction [[TP53 protein mutant form results in increased susceptibility to fatostatin] which results in increased cleavage of PARP1 protein] (PMID 26512780)
- the compound results in increased cleavage of and results in increased expression of PARP1 protein (PMID 15688368)
- pyrazolanthrone inhibits the reaction [the compound results in increased cleavage of PARP1 protein] (PMID 14724571)
- the compound promotes the reaction [apigenin-6,8-di-C-glycopyranoside results in decreased expression of PCNA protein] (PMID 21803027)
- POR mRNA results in increased susceptibility to the compound (PMID 15239142)
- [15-deoxyprostaglandin J2 results in increased activity of PPARG protein] which results in increased susceptibility to the compound (PMID 23964924)
- sotrastaurin inhibits the reaction [the compound results in increased phosphorylation of PRKCB protein] (PMID 25634538)
- [Wortmannin co-treated with the compound] results in decreased expression of RAD50 protein (PMID 20878124)
- [the compound co-treated with alvocidib] results in decreased phosphorylation of and results in decreased expression of RB1 protein (PMID 15297405)
- the compound promotes the reaction [apigenin-6,8-di-C-glycopyranoside results in decreased expression of RB1 protein modified form] (PMID 21803027)
- RGS10 protein results in increased susceptibility to the compound (PMID 21044322)
- RGS17 protein results in increased susceptibility to the compound (PMID 21044322)
- darolutamide affects the reaction [SLCO1B3 protein results in increased import of the compound] (PMID 38491867)
- darolutamide metabolite affects the reaction [SLCO1B3 protein results in increased import of the compound] (PMID 38491867)
- Rifampin inhibits the reaction [SLCO1B3 protein results in increased susceptibility to the compound] (PMID 38491867)
- SLCO1B3 protein results in increased import of the compound (PMID 38491867)
- SLCO1B3 protein results in increased susceptibility to the compound (PMID 38491867)
- the compound inhibits the reaction [SLCO2B1 protein results in increased uptake of Cascade Blue] (PMID 30863990)
- SOD2 protein results in decreased susceptibility to the compound (PMID 23964924)
- [TP53 protein mutant form results in decreased susceptibility to the compound] which results in increased cleavage of SREBF1 protein (PMID 26512780)
- [TP53 protein mutant form results in decreased susceptibility to the compound] which results in increased cleavage of SREBF2 protein (PMID 26512780)
- [the compound binds to Chitin] which results in decreased expression of STAT3 mRNA (PMID 30041514)
- [the compound co-treated with epigallocatechin gallate co-treated with Quercetin] results in decreased expression of and results in decreased phosphorylation of STAT3 protein (PMID 25655047)
- the compound promotes the reaction [[epigallocatechin gallate co-treated with Quercetin] results in decreased phosphorylation of STAT3 protein] (PMID 25655047)
- [epigallocatechin gallate co-treated with Quercetin] promotes the reaction [the compound results in decreased phosphorylation of STAT3 protein] (PMID 25655047)
- Cycloheximide inhibits the reaction [the compound results in increased expression of TNFRSF10A protein] (PMID 11212279)
- Cycloheximide inhibits the reaction [the compound results in increased expression of TNFRSF10B protein] (PMID 11212279)
- [the compound co-treated with alvocidib] results in increased expression of TP53 protein (PMID 15297405)
- [fludarabine co-treated with Cytarabine co-treated with the compound] results in increased expression of TP53 protein (PMID 9703875)
- TP53 promoter mutant form results in decreased susceptibility to the compound (PMID 22445862)
- TP53 protein inhibits the reaction [the compound results in increased expression of TUBB mRNA] (PMID 16080190)
- TP53 protein mutant form results in decreased susceptibility to the compound (PMID 26512780)
- TUBB mRNA results in increased susceptibility to the compound (PMID 15239142)
- TUBB protein results in decreased susceptibility to the compound (PMID 16080190)
- [FEC protocol co-treated with the compound] results in increased expression of TYMP protein (PMID 15150550)
- the compound inhibits the reaction [Fluorouracil results in increased activity of TYMS protein] (PMID 16557585)
- the compound inhibits the reaction [Fluorouracil results in increased expression of TYMS mRNA] (PMID 16557585)
- Fluorouracil promotes the reaction [the compound results in decreased expression of TYMS protein] (PMID 16557585)
- TYMS promoter polymorphism results in increased susceptibility to [Fluorouracil co-treated with Leucovorin co-treated with Oxaliplatin co-treated with the compound] (PMID 19074750)
- [the compound co-treated with Fluorouracil] results in increased expression of UMPS mRNA (PMID 16557585)
- Fluorouracil promotes the reaction [the compound results in increased expression of UMPS protein] (PMID 16557585)
- Bortezomib promotes the reaction [the compound results in decreased expression of VEGFA protein] (PMID 14749476)
- [the compound binds to Chitin] which results in decreased expression of VEGFA mRNA (PMID 30041514)
- the compound promotes the reaction [Bortezomib results in decreased expression of VEGFA protein] (PMID 14749476)
- XIAP protein results in decreased susceptibility to the compound (PMID 19102932)
- [Wortmannin co-treated with the compound] results in decreased expression of XRCC5 protein (PMID 20878124)
- [Wortmannin co-treated with the compound] results in decreased expression of XRCC6 protein (PMID 20878124)

Effects on cell and tissue processes:
- DLL4 inhibits the reaction [the compound results in increased activation of cysteine-type endopeptidase activity involved in apoptotic process], in MCF-7 Cells (PMID 27334972)
- the compound results in increased activation of cysteine-type endopeptidase activity involved in apoptotic process, in MCF-7 Cells (PMID 27334972)
- CA 074 methyl ester inhibits the reaction [the compound results in increased apoptotic DNA fragmentation], in Prostate, Cell Line, Tumor (PMID 19715609)
- the compound results in increased apoptotic DNA fragmentation, in Lung, Epithelium, Tumor Cells, Cultured (PMID 11778233)
- the compound results in increased apoptotic DNA fragmentation, in HL-60 Cells (PMID 15331178)
- the compound results in increased apoptotic DNA fragmentation, in K562 Cells (PMID 15331178)
- the compound results in increased apoptotic DNA fragmentation, in Prostate, Cell Line, Tumor (PMID 19715609, 19920389)
- [fludarabine co-treated with Cytarabine co-treated with the compound] results in increased apoptotic DNA fragmentation, in Tumor Cells, Cultured (PMID 9703875)
- 2-(2-amino-3-methoxyphenyl)-4H-1-benzopyran-4-one promotes the reaction [the compound results in increased apoptotic process], in Prostate, Cell Line, Tumor (PMID 14506750)
- alvocidib promotes the reaction [the compound results in increased apoptotic process], in Prostate, Cell Line, Tumor (PMID 16731754)
- Aphidicolin inhibits the reaction [the compound results in increased apoptotic process], in Lung, Cell Line, Tumor (PMID 20878124)
- BCL2 mutant form promotes the reaction [the compound results in increased apoptotic process], in Prostate, Cell Line, Tumor (PMID 19938012)
- benzoylcarbonyl-valyl-aspartyl-valyl-alanyl-aspartyl-fluoromethyl ketone inhibits the reaction [the compound results in increased apoptotic process], in Skin, Cell Line, Tumor (PMID 17308071)
- benzyloxycarbonyl-leucyl-glutamyl-histidyl-aspartic acid fluoromethyl ketone inhibits the reaction [the compound results in increased apoptotic process], in Skin, Cell Line, Tumor (PMID 17308071)
- benzyloxycarbonylleucyl-leucyl-leucine aldehyde inhibits the reaction [[the compound promotes the reaction [alvocidib results in increased apoptotic process]] which results in decreased expression of AKT1 protein], in Prostate, Cell Line, Tumor (PMID 16731754)
- benzyloxycarbonylleucyl-leucyl-leucine aldehyde inhibits the reaction [[the compound promotes the reaction [alvocidib results in increased apoptotic process]] which results in decreased expression of XIAP protein], in Prostate, Cell Line, Tumor (PMID 16731754)
- [Bortezomib co-treated with the compound] results in increased apoptotic process, in Pancreas, Cell Line, Tumor (PMID 14749476)
- Bortezomib inhibits the reaction [the compound results in increased apoptotic process], in Pancreas, Cell Line, Tumor (PMID 14749476)
- Bortezomib inhibits the reaction [the compound results in increased apoptotic process], in Prostate, Cell Line, Tumor (PMID 16928825)
- Bortezomib promotes the reaction [the compound results in increased apoptotic process], in Pancreas (PMID 14749476)
- CASP2 mutant form inhibits the reaction [the compound results in increased apoptotic process], in Skin, Cell Line, Tumor (PMID 17308071)
- CDK1 mutant form inhibits the reaction [the compound results in increased apoptotic process], in Prostate, Cell Line, Tumor (PMID 16928825)
- CDKN1A inhibits the reaction [the compound results in increased apoptotic process], in Prostate, Cell Line, Tumor (PMID 16928825)
- CDKN1A mutant form inhibits the reaction [Bortezomib inhibits the reaction [the compound results in increased apoptotic process]], in Prostate, Cell Line, Tumor (PMID 16928825)
- Celecoxib promotes the reaction [the compound results in increased apoptotic process], in Prostate, Cell Line, Tumor (PMID 15688368)
- CRABP2 protein affects the reaction [the compound results in increased apoptotic process], in Breast, Cell Line, Tumor (PMID 36736488)
- Decitabine promotes the reaction [the compound results in increased apoptotic process], in Prostate, Cell Line, Tumor (PMID 27543423)
- diphenyleneiodonium inhibits the reaction [[[the compound results in increased abundance of Reactive Oxygen Species] which results in increased activity of CASP3 protein] which results in increased apoptotic process], in HL-60 Cells (PMID 15331178)
- diphenyleneiodonium inhibits the reaction [[[the compound results in increased abundance of Reactive Oxygen Species] which results in increased activity of CASP3 protein] which results in increased apoptotic process], in K562 Cells (PMID 15331178)
- the compound affects apoptotic process, in Bone Marrow, Stromal Cells, Cells, Cultured (PMID 16731754)
- [the compound co-treated with alvocidib] results in decreased apoptotic process, in Prostate, Cell Line, Tumor (PMID 16731754)
- [the compound co-treated with CSF3 protein] results in increased apoptotic process, in Hematopoietic Stem Cells (PMID 10767372)
- [the compound co-treated with Cytarabine] promotes the reaction [fludarabine results in increased apoptotic process], in Tumor Cells, Cultured (PMID 9703875)
- [the compound co-treated with tozasertib] results in increased apoptotic process (PMID 18765535)
- the compound promotes the reaction [alvocidib results in increased apoptotic process], in Prostate, Cell Line, Tumor (PMID 16731754)
- [the compound promotes the reaction [alvocidib results in increased apoptotic process]] which results in decreased expression of AKT1 protein, in Prostate, Cell Line, Tumor (PMID 16731754)
- [the compound promotes the reaction [alvocidib results in increased apoptotic process]] which results in decreased expression of XIAP protein, in Prostate, Cell Line, Tumor (PMID 16731754)
- the compound promotes the reaction [Celecoxib results in increased apoptotic process], in Prostate, Cell Line, Tumor (PMID 15688368)
- the compound promotes the reaction [the compound results in increased apoptotic process], in Prostate, Cell Line, Tumor (PMID 16731754)
- the compound promotes the reaction [MLN 8237 results in increased apoptotic process], in B-Lymphocytes, Cell Line, Tumor (PMID 21291867)
- the compound promotes the reaction [O-(Chloroacetylcarbamoyl)fumagillol results in increased apoptotic process], in Umbilical Cord, Blood Vessels, Endothelium, Cells, Cultured (PMID 12576464)
- the compound promotes the reaction [O-(Chloroacetylcarbamoyl)fumagillol results in increased apoptotic process] (PMID 12576464)
- the compound promotes the reaction [TNFSF10 results in increased apoptotic process], in Prostate, Cell Line, Tumor (PMID 18404675)
- the compound promotes the reaction [tozasertib results in increased apoptotic process], in Ovary, Cell Line, Tumor (PMID 18765535)
- [[the compound results in increased abundance of Reactive Oxygen Species] which results in increased activity of CASP3 protein] which results in increased apoptotic process, in HL-60 Cells (PMID 15331178)
- the compound results in increased apoptotic process, in Tumor Cells, Cultured (PMID 9703875)
- the compound results in increased apoptotic process, in Pancreas, Cell Line, Tumor (PMID 14749476, 25655047)
- the compound results in increased apoptotic process, in Pancreas (PMID 14749476)
- the compound results in increased apoptotic process, in Prostate, Cell Line, Tumor (PMID 14506750, 15688368, 16731754)
- the compound results in increased apoptotic process, in Lung, Epithelium, Tumor Cells, Cultured (PMID 11778233)
- the compound results in increased apoptotic process, in Lung, Cell Line, Tumor (PMID 11895925, 18186959, 20878124)
- the compound results in increased apoptotic process, in Breast, Cell Line, Tumor (PMID 10471537, 15970518, 36736488)
- the compound results in increased apoptotic process, in HL-60 Cells (PMID 15331178)
- the compound results in increased apoptotic process, in K562 Cells (PMID 15331178)
- the compound results in increased apoptotic process, in Colon, Cell Line, Tumor (PMID 15970518)
- the compound results in increased apoptotic process, in Epidermis, Cell Line, Tumor (PMID 15970518)
- the compound results in increased apoptotic process, in Breast (PMID 16261403)
- the compound results in increased apoptotic process (PMID 16685278, 20689767)
- the compound results in increased apoptotic process, in Mammary Glands, Human, Cell Line, Tumor (PMID 14724571, 16144943)
- the compound results in increased apoptotic process, in Human Umbilical Vein Endothelial Cells (PMID 16166447)
- the compound results in increased apoptotic process, in Lymphocytes, Cell Line, Tumor (PMID 15282376)
- the compound results in increased apoptotic process, in Skin, Cell Line, Tumor (PMID 17308071, 17317842)
- the compound results in increased apoptotic process, in Ovary, Cell Line, Tumor (PMID 16361572, 18765535)
- the compound results in increased apoptotic process, in B-Lymphocytes, Cell Line, Tumor (PMID 21291867)
- [epigallocatechin gallate co-treated with Quercetin] promotes the reaction [the compound results in increased apoptotic process], in Pancreas, Cell Line, Tumor (PMID 25655047)
- Erlotinib Hydrochloride promotes the reaction [the compound results in increased apoptotic process], in Lung, Cell Line, Tumor (PMID 18186959)
- [fludarabine co-treated with Cytarabine co-treated with the compound] results in increased apoptotic process, in Tumor Cells, Cultured (PMID 9703875)
- MLN 8237 promotes the reaction [the compound results in increased apoptotic process], in B-Lymphocytes, Cell Line, Tumor (PMID 21291867)
- PTK2 mutant form promotes the reaction [the compound results in increased apoptotic process], in Ovary, Cell Line, Tumor (PMID 16361572)
- pyrazolanthrone inhibits the reaction [the compound promotes the reaction [TNFSF10 results in increased apoptotic process]], in Prostate, Cell Line, Tumor (PMID 18404675)
- pyrazolanthrone inhibits the reaction [the compound results in increased apoptotic process], in Mammary Glands, Human, Cell Line, Tumor (PMID 14724571)
- pyrazolanthrone inhibits the reaction [the compound results in increased apoptotic process], in Skin, Cell Line, Tumor (PMID 17317842)
- sulindac sulfone promotes the reaction [the compound results in increased apoptotic process], in Lung, Cell Line, Tumor (PMID 11895925)
- tozasertib promotes the reaction [the compound results in increased apoptotic process], in Ovary, Cell Line, Tumor (PMID 18765535)
- Tretinoin promotes the reaction [the compound results in increased apoptotic process], in Mammary Glands, Human, Cell Line, Tumor (PMID 14724571)
- Tretinoin promotes the reaction [the compound results in increased apoptotic process], in Prostate, Cell Line, Tumor (PMID 14724571)
- U 0126 promotes the reaction [the compound results in increased apoptotic process], in Skin, Cell Line, Tumor (PMID 17317842)
- Vorinostat promotes the reaction [the compound results in increased apoptotic process], in Mammary Glands, Human, Cell Line, Tumor (PMID 16144943)
- Wortmannin promotes the reaction [the compound results in increased apoptotic process], in Lung, Cell Line, Tumor (PMID 20878124)
- XIAP affects the reaction [alvocidib promotes the reaction [the compound results in increased apoptotic process]], in Prostate, Cell Line, Tumor (PMID 16731754)
- the compound results in decreased cell aggregation, in MCF-7 Cells, Spheroids, Cellular (PMID 35710092)
- Bortezomib inhibits the reaction [the compound results in decreased cell cycle], in Prostate, Cell Line, Tumor (PMID 16928825)
- Bortezomib inhibits the reaction [the compound results in increased cell cycle], in Pancreas, Cell Line, Tumor (PMID 14749476)
- the compound affects cell cycle, in Lung, Cell Line, Tumor (PMID 11895925)
- the compound affects cell cycle, in Breast, Cell Line, Tumor (PMID 10471537)
- the compound affects cell cycle, in Prostate, Cell Line, Tumor (PMID 16731754)
- [the compound co-treated with CSF3 protein] affects cell cycle, in Hematopoietic Stem Cells (PMID 10767372)
- the compound results in decreased cell cycle, in Prostate, Cell Line, Tumor (PMID 16928825, 19715609, 19920389)
- the compound results in decreased cell cycle, in Lung, Epithelium, Tumor Cells, Cultured (PMID 11778233)
- the compound results in decreased cell cycle, in HL-60 Cells (PMID 15331178)
- the compound results in decreased cell cycle, in K562 Cells (PMID 15331178)
- the compound results in decreased cell cycle, in Breast, Cell Line, Tumor (PMID 10850888)
- the compound results in decreased cell cycle, in T-Lymphocytes, Cell Line, Tumor (PMID 10850888)
- the compound results in increased cell cycle, in Pancreas, Cell Line, Tumor (PMID 14749476)
- [temsirolimus co-treated with the compound] results in decreased cell cycle, in Prostate, Cell Line, Tumor (PMID 19706800)

Compound: Docetaxel (MeSH D000077143)
